Selenon mouse PMID:32661288
GO-CAM causal activity model. Organism: Mus musculus.

Activities:
1. activity of Selenon [mutant phenotype: PMID 32661288]
   occurs in: mitochondrion [PMID 32661288]
   is causally upstream of or within energy reserve metabolic process [mutant phenotype: PMID 32661288]

2. activity of Selenon [mutant phenotype: PMID 32661288]
   occurs in: mitochondrion [PMID 32661288]
   is causally upstream of or within membrane biogenesis [mutant phenotype: PMID 32661288]

3. activity of Selenon [mutant phenotype: PMID 32661288]
   is causally upstream of or within mitochondrion organization [mutant phenotype: PMID 32661288]

4. activity of Selenon [mutant phenotype: PMID 32661288]
   is causally upstream of or within calcium ion transport [mutant phenotype: PMID 32661288]

5. activity of Selenon [mutant phenotype: PMID 32661288]
   is causally upstream of or within membrane to membrane docking [mutant phenotype: PMID 32661288]

6. activity of Selenon [mutant phenotype: PMID 32661288]
   is causally upstream of or within muscle structure development [mutant phenotype: PMID 32661288]

7. activity of Selenon [mutant phenotype: PMID 32661288]
   is causally upstream of or within ATP metabolic process [mutant phenotype: PMID 32661288]

8. activity of Selenon [direct assay: PMID 32661288]
   occurs in: mitochondrial membrane [PMID 32661288]

Gene products: Selenon